EC 4.2.3.21: vetispiradiene synthase

Reaction catalysed:
- (2E,6E)-farnesyl diphosphate = (-)-vetispiradiene + diphosphate
Other names: HVS; pemnaspirodiene synthase; vetispiradiene cyclase; vetispiradiene-forming farnesyl pyrophosphate cyclase
Comments:
- The initial internal cyclization produces the monocyclic intermediate germacrene A.
Class: Lyases (EC 4.-.-.-) > Carbon-oxygen lyases (EC 4.2.-.-) > Acting on phosphates (EC 4.2.3.-)
Rhea reactions: (2E,6E)-farnesyl diphosphate = (-)-vetispiradiene + diphosphate (RHEA:10340)
Cofactors recorded on its proteins: Mg(2+) (4)
Pathways recorded on its proteins:
- Secondary metabolite biosynthesis; terpenoid biosynthesis (4)

Swiss-Prot proteins (4 in 2 organisms):
- Hyoscyamus muticus (Egyptian henbane): Q39978, Q39979, Q39980
- Solanum tuberosum (Potato): PVS1 (Q9XJ32)
